Regain control of p53: targeting leukemia stem cells by isoform-specific HDAC inhibition
Regain control of p53: targeting leukemia stem cells by isoform-specific HDAC inhibition. Ya-Huei Kuo, et al. Exp Hematol. ;44(5):315-321. PMC4841712, F1

SIRT1 deacetylase is stabilized and activated through multiple mechanisms downstream of BCR-ABL in CML (left) and FLT3-ITD (center) signaling in FLT3-ITD+ AML. In inv(16) AML (right), CBFβ-SMMHC fusion protein recruits HDAC8 and p53 in a protein complex, thereby promoting deacetylation of p53 by HDAC8. Inhibition of oncogenic context-specific deacetylase is a promising approach to specifically activate p53 pathway and enhance sensitivity of leukemia-initiating LSCs to TKI or chemotherapy.

Possible Homo sapiens genes, matched automatically to the figure's text: ATM, HDAC8, PIM1, SIRT1, USP22
Possible Mus musculus genes, matched automatically to the figure's text: ras, Atm, Hdac8, Pim1, Myc, ac, Sirt1, Usp22
